RHEA:53824: taurochenodeoxycholate + NAD(+) = 7-oxotaurolithocholate + NADH + H(+)

Left side:
- taurochenodeoxycholate: CHEBI:9407; formula C26H44NO6S, charge -1; SMILES C[C@H](CCC(=O)NCCS(=O)(=O)[O-])[C@H]1CC[C@H]2[C@@H]3[C@H](O)C[C@@H]4C[C@H](O)CC[C@]4(C)[C@H]3CC[C@]12C
- NAD(+) [NAD(1−)]: CHEBI:57540; formula C21H26N7O14P2, charge -1; SMILES NC(=O)c1ccc[n+]([C@@H]2O[C@H](COP(=O)([O-])OP(=O)([O-])OC[C@H]3O[C@@H](n4cnc5c(N)ncnc54)[C@H](O)[C@@H]3O)[C@@H](O)[C@H]2O)c1
Right side:
- 7-oxotaurolithocholate: CHEBI:137724; formula C26H42NO6S, charge -1; SMILES C[C@H](CCC(=O)NCCS(=O)(=O)[O-])[C@H]1CC[C@H]2[C@@H]3C(=O)C[C@@H]4C[C@H](O)CC[C@]4(C)[C@H]3CC[C@]12C
- NADH [NADH(2−)]: CHEBI:57945; formula C21H27N7O14P2, charge -2; SMILES NC(=O)C1=CN([C@@H]2O[C@H](COP(=O)([O-])OP(=O)([O-])OC[C@H]3O[C@@H](n4cnc5c(N)ncnc54)[C@H](O)[C@@H]3O)[C@@H](O)[C@H]2O)C=CC1
- H(+) [hydron]: CHEBI:15378; formula H, charge 1; SMILES [H+]
Reaction SMILES (left to right): [H][C@@]12C[C@H](O)CC[C@]1(C)[C@@]1([H])CC[C@@]3(C)[C@@]([H])(CC[C@]3([H])[C@H](C)CCC(=O)NCCS(=O)(=O)[O-])[C@]1([H])[C@H](O)C2.NC(=O)C1=CC=C[N+]([C@@H]2O[C@H](COP(=O)([O-])OP(=O)([O-])OC[C@H]3O[C@@H](N4C=NC5=C4N=CN=C5N)[C@H](O)[C@@H]3O)[C@@H](O)[C@H]2O)=C1>>[H][C@]12CC(=O)[C@]3([H])[C@]([H])(CC[C@@]4(C)[C@@]3([H])CC[C@]4([H])[C@H](C)CCC(=O)NCCS(=O)(=O)[O-])[C@@]1(C)CC[C@@H](O)C2.NC(=O)C1=CN([C@@H]2O[C@H](COP(=O)([O-])OP(=O)([O-])OC[C@H]3O[C@@H](N4C=NC5=C4N=CN=C5N)[C@H](O)[C@@H]3O)[C@@H](O)[C@H]2O)C=CC1.[H+]
Status: approved, chemically balanced.

Enzymes curated in Swiss-Prot (3 proteins, 3 organisms):
- Bacteroides fragilis (strain ATCC 25285 / DSM 2151 / CCUG 4856 / JCM 11019 / LMG 10263 / NCTC 9343 / Onslow / VPI 2553 / EN-2): hdhA, 7alpha-hydroxysteroid dehydrogenase (Q5LA59; physiological direction left-to-right; experimental; PMID:14756531)
- Escherichia coli (strain K12): hdhA, 7alpha-hydroxysteroid dehydrogenase (P0AET8; physiological direction left-to-right; experimental; PMID:2007545)
- Escherichia coli O157:H7: hdhA, 7alpha-hydroxysteroid dehydrogenase (P0AET9; physiological direction left-to-right; by similarity)

Literature: PMID:14756531, PMID:38288819, PMID:2007545
